Serine/threonine-protein kinase ULK2 (gene ULK2, UniProt Q8IYT8, HMDBP09503, locus 17p11.2); also called Unc-51-like kinase 2

Organism: Homo sapiens
Type: enzyme
EC: 2.7.11.1
General function: Involved in protein kinase activity
Specific function: ATP + a protein = ADP + a phosphoprotein
Domains: Pkinase (PF00069)

Associated metabolites
Adenosine triphosphate; ADP

Gene Ontology
Function: atp binding; protein kinase activity; protein serine/threonine kinase activity; protein binding; adenyl ribonucleotide binding; adenyl nucleotide binding; purine nucleoside binding; nucleoside binding; kinase activity; transferase activity, transferring phosphorus-containing groups; transferase activity; catalytic activity; binding
Process: phosphorylation; protein amino acid phosphorylation; cell projection organization; cell projection morphogenesis; neuron projection morphogenesis; axonogenesis; phosphate metabolic process; phosphorus metabolic process; signal transduction; regulation of cellular process; cellular metabolic process; regulation of biological process; biological regulation; cellular process; metabolic process

References
PMID 15489334, PMID 16625196, PMID 17344846, PMID 9734811, PMID 18936157